GTF2H2 (general transcription factor IIH subunit 2)
Homo sapiens, CollecTRI2

Regulator class: candidate transcription cofactor
Content: signed links from curated resources and from text mining of abstracts (ExTRI2); counts in brackets are statements of an increase or a decrease

Activated targets (3):
- BAHCC1 (BAH domain and coiled-coil containing 1): ExTRI2; PMID 37924516
- KLK3 (kallikrein related peptidase 3): ExTRI2 (2 up, 0 down); PMID 12593864, 12648523
- RARA (retinoic acid receptor alpha): ExTRI2; PMID 9230306

Repressed targets (2):
- SMN2 (survival of motor neuron 2, centromeric): ExTRI2; PMID 26017350
- KDR (kinase insert domain receptor): ExTRI2; PMID 36116407

Targets with no sign in the literature, given a positive sign by the database's default rules (3):
- CCND2 (cyclin D2): ExTRI2; PMID 15241468
- CDK7 (cyclin dependent kinase 7): ExTRI2; PMID 9130709
- IER3 (immediate early response 3): ExTRI2; PMID 18039708, 19117987
